Oxygen (part 6 of 8)
KEGG compound C00007

Reactions:
  11-Oxo-beta-amyrin + 3 Oxygen + 3 [Reduced NADPH---hemoprotein reductase] <=> Glycyrrhetinate + 3 [Oxidized NADPH---hemoprotein reductase] + 4 H2O (R10316, EC 1.14.14.115, 1.14.13.173)
  (1'S)-Averantin + [Reduced NADPH---hemoprotein reductase] + Oxygen <=> (1'S,5'S)-5'-Hydroxyaverantin + [Oxidized NADPH---hemoprotein reductase] + H2O (R10317, EC 1.14.14.116, 1.14.13.174)
  (1'S)-Averantin + [Reduced NADPH---hemoprotein reductase] + Oxygen <=> (1'S,5'R)-5'-Hydroxyaverantin + [Oxidized NADPH---hemoprotein reductase] + H2O (R10318, EC 1.14.14.116, 1.14.13.174)
  O-Methylsterigmatocystin + 2 [Reduced NADPH---hemoprotein reductase] + 2 Oxygen <=> Aflatoxin B1 + 2 [Oxidized NADPH---hemoprotein reductase] + H2O + Methanol + CO2 (R10319, EC 1.14.14.117, 1.14.13.175)
  Dihydro-O-methylsterigmatocystin + 2 [Reduced NADPH---hemoprotein reductase] + 2 Oxygen <=> Aflatoxin B2 + 2 [Oxidized NADPH---hemoprotein reductase] + H2O + Methanol + CO2 (R10320, EC 1.14.14.117, 1.14.13.175)
  Tryprostatin B + [Reduced NADPH---hemoprotein reductase] + Oxygen <=> 6-Hydroxytryprostatin B + [Oxidized NADPH---hemoprotein reductase] + H2O (R10321, EC 1.14.14.118, 1.14.13.176)
  Cyclo(L-leucyl-L-leucyl) + 6 Reduced ferredoxin + 3 Oxygen <=> Pulcherriminic acid + 6 Oxidized ferredoxin + 4 H2O (R10322, EC 1.14.15.13)
  Cyclo(L-tyrosyl-L-tyrosyl) + 2 Reduced ferredoxin + 2 H+ + Oxygen <=> Mycocyclosin + 2 Oxidized ferredoxin + 2 H2O (R10323, EC 1.14.19.70, 1.14.21.9)
  Cyclo(L-leucyl-L-phenylalanyl) + Oxygen <=> Cyclo[(Z)-alpha,beta-didehydrophenylalanyl-L-leucyl] + Hydrogen peroxide (R10327, EC 1.3.3.13)
  Cyclo[(Z)-alpha,beta-didehydrophenylalanyl-L-leucyl] + Oxygen <=> Albonoursin + Hydrogen peroxide (R10328, EC 1.3.3.13)
  Cyclo(L-leucyl-L-phenylalanyl) + 2 Oxygen <=> Albonoursin + 2 Hydrogen peroxide (R10329, EC 1.3.3.13)
  3-Geranylgeranylindole + Oxygen + NADPH + H+ <=> 10,11-Epoxy-3-geranylgeranylindole + NADP+ + H2O (R10350, EC 1.14.13.-)
  Emindole SB + Oxygen + NADPH + H+ <=> 14,15-Epoxyemindole SB + NADP+ + H2O (R10351, EC 1.14.13.-)
  Paspaline B + NADPH + H+ + Oxygen <=> 12-Demethyl-11,12-dehydropaspaline + NADP+ + H2O + Formate (R10356, EC 1.14.13.-)
  12-Demethyl-11,12-dehydropaspaline + Oxygen + NADPH + H+ <=> beta-PC-M6 + NADP+ + H2O (R10357, EC 1.14.13.-)
  beta-PC-M6 + Oxygen + NADPH + H+ <=> 13-Desoxypaxilline + NADP+ + 2 H2O (R10358, EC 1.14.13.-)
  13-Desoxypaxilline + NADPH + H+ + Oxygen <=> Paxilline + NADP+ + H2O (R10359, EC 1.14.13.-)
  13-Desoxypaxilline + NADPH + Oxygen + H+ <=> Paspalicine + NADP+ + 2 H2O (R10361)
  Paspalicine + Oxygen + NADPH + H+ <=> Paspalinine + NADP+ + H2O (R10362, EC 1.14.13.-)
  13-Desoxyterpendole I + NADPH + H+ + Oxygen <=> Terpendole I + NADP+ + H2O (R10366, EC 1.14.13.-)
  20,21-Diprenylterpendole I + 3 Oxygen + 3 NADPH + 3 H+ <=> Lolitriol + 3 NADP+ + 4 H2O (R10367, EC 1.14.13.-)
  Lolitrem E + NADPH + Oxygen + H+ <=> Lolitrem B + NADP+ + 2 H2O (R10368, EC 1.14.21.-)
  Paspaline + 2 NADPH + 2 H+ + 2 Oxygen <=> Paspaline B + 2 NADP+ + 3 H2O (R10371, EC 1.14.13.-)
  Paspaline + Oxygen + NADPH + H+ <=> Terpendole E + NADP+ + H2O (R10373, EC 1.14.13.-)
  Terpendole E + 4 NADPH + 4 Oxygen + 4 H+ <=> 13-Desoxyterpendole I + Formate + 4 NADP+ + 5 H2O (R10376, EC 1.14.13.-)
  12-Demethyl-11,12-dehydropaspaline + 3 Oxygen + 3 NADPH + 3 H+ <=> Terpendole I + 3 NADP+ + 3 H2O (R10379, EC 1.14.13.-)
  Terpendole J + NADPH + Oxygen + H+ <=> Terpendole C + NADP+ + 2 H2O (R10381, EC 1.14.21.-)
  Nitroalkane + H2O + Oxygen <=> Aldehyde + Nitrite + Hydrogen peroxide (R10388, EC 1.7.3.1)
  Nitroalkane + H2O + Oxygen <=> Ketone + Nitrite + Hydrogen peroxide (R10389, EC 1.7.3.1)
  L-Enduracididine + 2-Oxoglutarate + Oxygen <=> (3S)-3-Hydroxy-L-enduracididine + Succinate + CO2 (R10413, EC 1.14.11.40)
  Fumitremorgin C + 2 [Reduced NADPH---hemoprotein reductase] + 2 Oxygen <=> 12alpha,13alpha-Dihydroxyfumitremorgin C + 2 [Oxidized NADPH---hemoprotein reductase] + 2 H2O (R10414, EC 1.14.14.119, 1.14.13.177)
  (3S,5S)-Carbapenam-3-carboxylic acid + 2-Oxoglutarate + Oxygen <=> (5R)-Carbapen-2-em-3-carboxylate + Succinate + CO2 + H2O (R10415, EC 1.14.20.3, 1.14.20.-)
  Tryprostatin A + [Reduced NADPH---hemoprotein reductase] + Oxygen <=> Fumitremorgin C + [Oxidized NADPH---hemoprotein reductase] + 2 H2O (R10416, EC 1.14.19.71, 1.14.21.10)
  2 Caldariellaquinol + Oxygen + n H+ <=> 2 Caldariellaquinone + 2 H2O + n H+ (R10444, EC 7.1.1.4)
  Fumitremorgin B + 2-Oxoglutarate + 2 Oxygen + Reduced acceptor <=> Verruculogen + Succinate + CO2 + H2O + Acceptor (R10445, EC 1.14.11.38)
  L-Asparagine + 2-Oxoglutarate + Oxygen <=> (2S,3S)-3-Hydroxyasparagine + Succinate + CO2 (R10446, EC 1.14.11.39)
  2-Heptyl-4(1H)-quinolone + NADH + H+ + Oxygen <=> 2-Heptyl-3-hydroxy-quinolone + NAD+ + H2O (R10467, EC 1.14.13.182)
  Heme + 5 Reduced acceptor + 4 Oxygen <=> 5-Oxo-delta-bilirubin + Fe2+ + Formaldehyde + 5 Acceptor + 4 H2O (R10468, EC 1.14.99.48)
  (1'S,5'S)-Averufin + NADPH + H+ + Oxygen <=> 1'-Hydroxyversicolorone + NADP+ + H2O (R10476)
  1'-Hydroxyversicolorone + NADPH + H+ + Oxygen <=> Versiconal hemiacetal acetate + NADP+ + H2O (R10477)
  Versicolorone + NADPH + H+ + Oxygen <=> Versiconol acetate + NADP+ + H2O (R10478)
  Versicolorin B + Oxygen + NADPH + H+ <=> Versicolorin A + NADP+ + 2 H2O (R10479)
  (S)-(2,4-Dichlorophenoxy)propanoate + 2-Oxoglutarate + Oxygen <=> 2,4-Dichlorophenol + Pyruvate + Succinate + CO2 (R10487, EC 1.14.11.43)
  Heme + 5 Reduced acceptor + 4 Oxygen <=> 15-Oxo-beta-bilirubin + Fe2+ + Formaldehyde + 5 Acceptor + 4 H2O (R10510, EC 1.14.99.48)
  Testosterone + 3 Oxygen + 3 [Reduced NADPH---hemoprotein reductase] <=> Estradiol-17beta + Formate + 4 H2O + 3 [Oxidized NADPH---hemoprotein reductase] (R10511, EC 1.14.14.14)
  Androstenedione + 3 Oxygen + 3 [Reduced NADPH---hemoprotein reductase] <=> Estrone + Formate + 4 H2O + 3 [Oxidized NADPH---hemoprotein reductase] (R10515, EC 1.14.14.14)
  2 NADH + 2 H+ + Oxygen <=> 2 NAD+ + 2 H2O (R10517, EC 1.6.3.2, 1.6.3.4)
  2 NADPH + 2 H+ + Oxygen <=> 2 NADP+ + 2 H2O (R10518, EC 1.6.3.2)
  2-Amino-5-chlorophenol + Oxygen <=> 2-Amino-5-chloromuconate 6-semialdehyde (R10521, EC 1.13.11.76)
  7-[(3S)-(3-Amino-3-carboxypropyl)]wyosine in tRNA(Phe) + 2-Oxoglutarate + Oxygen <=> 7-(2-Hydroxy-3-amino-3-carboxypropyl)wyosine in tRNA(Phe) + Succinate + CO2 (R10522, EC 1.14.11.42)
  (S)-2-(4-Chloro-2-methylphenoxy)propanoate + 2-Oxoglutarate + Oxygen <=> 4-Chloro-2-methylphenol + Pyruvate + Succinate + CO2 (R10527, EC 1.14.11.43)
  Mecoprop-P + 2-Oxoglutarate + Oxygen <=> 4-Chloro-2-methylphenol + Pyruvate + Succinate + CO2 (R10539, EC 1.14.11.44)
  Dammarenediol-II + [Reduced NADPH---hemoprotein reductase] + Oxygen <=> Protopanaxadiol + [Oxidized NADPH---hemoprotein reductase] + H2O (R10540, EC 1.14.14.120, 1.14.13.183)
  (R)-(2,4-Dichlorophenoxy)propanoate + 2-Oxoglutarate + Oxygen <=> 2,4-Dichlorophenol + Pyruvate + Succinate + CO2 (R10542, EC 1.14.11.44)
  Long-chain aldehyde + Reduced FMN + Oxygen <=> Long-chain fatty acid + hn + FMN + H2O (R10551, EC 1.14.14.3)
  9-cis-beta-Carotene + Oxygen <=> 9-cis-10'-Apo-beta-carotenal + beta-Ionone (R10557, EC 1.13.11.68)
  9-cis-10'-Apo-beta-carotenal + 2 Oxygen <=> Carlactone + (2E,4E,6E)-7-Hydroxy-4-methylhepta-2,4,6-trienal (R10558, EC 1.13.11.69)
  beta-Carotene + Oxygen <=> all-trans-10'-Apo-beta-carotenal + beta-Ionone (R10559, EC 1.13.11.71)
  all-trans-10'-Apo-beta-carotenal + Oxygen <=> 13-Apo-beta-carotenone + (2E,4E,6E)-4-Methylocta-2,4,6-trienedial (R10560, EC 1.13.11.70)
  (E,E)-Geranyllinalool + [Reduced NADPH---hemoprotein reductase] + Oxygen <=> (E,E)-4,8,12-Trimethyltrideca-1,3,7,11-tetraene + But-3-en-2-one + [Oxidized NADPH---hemoprotein reductase] + 2 H2O (R10562, EC 1.14.14.58, 1.14.-.-)
  (9Z)-Octadecenoic acid + Oxygen <=> (8E,10S)-10-Hydroperoxyoctadeca-8-enoate (R10576, EC 1.13.11.77)
  Linoleate + Oxygen <=> (8E,10S,12Z)-10-Hydroperoxyoctadeca-8,12-dienoate (R10577, EC 1.13.11.77)
  (9Z,12Z,15Z)-Octadecatrienoic acid + Oxygen <=> (8E,10S,12Z,15Z)-10-Hydroperoxyoctadeca-8,12,15-trienoate (R10578, EC 1.13.11.77)
  Protopanaxadiol + [Reduced NADPH---hemoprotein reductase] + Oxygen <=> Protopanaxatriol + [Oxidized NADPH---hemoprotein reductase] + H2O (R10591, EC 1.14.14.121, 1.14.13.184)
  2 Reduced coenzyme F420 + Oxygen <=> 2 Coenzyme F420 + 2 H2O (R10602, EC 1.5.3.22)
  Narbomycin + 2 Reduced ferredoxin + 2 H+ + Oxygen <=> Neopikromycin + 2 Oxidized ferredoxin + H2O (R10626, EC 1.14.15.33, 1.14.13.185)
  Narbomycin + 4 Reduced ferredoxin + 4 H+ + 2 Oxygen <=> Novapikromycin + 4 Oxidized ferredoxin + 2 H2O (R10627, EC 1.14.15.33, 1.14.13.185)
  10-Deoxymethymycin + 4 Reduced ferredoxin + 4 H+ + 2 Oxygen <=> Novamethymycin + 4 Oxidized ferredoxin + 2 H2O (R10628, EC 1.14.15.33, 1.14.13.185)
  alpha-NADH + H+ + Oxygen <=> NAD+ + Hydrogen peroxide (R10635, EC 1.6.3.5)
  alpha-NADPH + H+ + Oxygen <=> NADP+ + Hydrogen peroxide (R10636, EC 1.6.3.5)
  (Z)-Phenylacetaldehyde oxime + NADPH + Oxygen + H+ <=> Mandelonitrile + NADP+ + 2 H2O (R10637)
  20-Oxo-5-O-beta-mycaminosyltylactone + 2 Reduced ferredoxin + 2 H+ + Oxygen <=> 5-O-beta-D-Mycaminosyltylonolide + 2 Oxidized ferredoxin + H2O (R10656, EC 1.14.15.34)
  dTDP-beta-L-evernosamine + NADPH + H+ + Oxygen <=> dTDP-N-hydroxy-beta-L-evernosamine + NADP+ + H2O (R10662, EC 1.14.13.187)
  dTDP-N-hydroxy-beta-L-evernosamine + NADPH + H+ + Oxygen <=> dTDP-2,3,6-trideoxy-3-C-methyl-4-O-methyl-3-nitroso-beta-L-arabino-hexopyranose + NADP+ + 2 H2O (R10663, EC 1.14.13.187)
  dTDP-beta-L-evernosamine + 2 NADPH + 2 H+ + 2 Oxygen <=> dTDP-2,3,6-trideoxy-3-C-methyl-4-O-methyl-3-nitroso-beta-L-arabino-hexopyranose + 2 NADP+ + 3 H2O (R10664, EC 1.14.13.187)
  6-Deoxocastasterone + 2 Oxygen + 2 [Reduced NADPH---hemoprotein reductase] <=> Castasterone + 3 H2O + 2 [Oxidized NADPH---hemoprotein reductase] (R10669, EC 1.14.14.179, 1.14.-.-)
  (E)-Phenylacetaldoxime + L-Cysteine + NADPH + Oxygen + H+ <=> S-(Phenylacetothiohydroximoyl)-L-cysteine + NADP+ + 2 H2O (R10670, EC 1.14.14.45, 1.14.-.-)
  L-Tyrosine + 2 Oxygen + 2 [Reduced NADPH---hemoprotein reductase] <=> (E)-4-Hydroxyphenylacetaldehyde oxime + 2 [Oxidized NADPH---hemoprotein reductase] + 3 H2O + CO2 (R10671, EC 1.14.14.36)
  (E)-4-Hydroxyphenylacetaldehyde oxime + L-Cysteine + NADPH + Oxygen + H+ <=> S-(Hydroxyphenylacetothiohydroximoyl)-L-cysteine + NADP+ + 2 H2O (R10672, EC 1.14.14.45)
  6-Deoxocastasterone + 3 Oxygen + 3 [Reduced NADPH---hemoprotein reductase] <=> Brassinolide + 4 H2O + 3 [Oxidized NADPH---hemoprotein reductase] (R10682, EC 1.14.-.-)
  6-Deoxotyphasterol + 3 Oxygen + 3 [Reduced NADPH---hemoprotein reductase] <=> 7-Oxatyphasterol + 4 H2O + 3 [Oxidized NADPH---hemoprotein reductase] (R10683, EC 1.14.-.-)
  6-Deoxoteasterone + 3 Oxygen + 3 [Reduced NADPH---hemoprotein reductase] <=> 7-Oxateasterone + 4 H2O + 3 [Oxidized NADPH---hemoprotein reductase] (R10684, EC 1.14.-.-)
  20,21-Diprenylterpendole J + 3 Oxygen + 3 NADPH + 3 H+ <=> Lolitrem E + 3 NADP+ + 4 H2O (R10692, EC 1.14.13.-)
  20,21-Diprenylterpendole C + 3 Oxygen + 3 NADPH + 3 H+ <=> Lolitrem B + 3 NADP+ + 4 H2O (R10694, EC 1.14.13.-)
  Propane + NADH + H+ + Oxygen <=> Propan-2-ol + NAD+ + H2O (R10702, EC 1.14.13.227)
  Acetone + NADPH + H+ + Oxygen <=> Methyl acetate + NADP+ + H2O (R10704, EC 1.14.13.226)
  2 3-Amino-4-hydroxybenzoate + Acetylcysteine + 2 Oxygen <=> Grixazone B + 4 H2O + CO2 (R10720, EC 1.10.3.15)
  (2-Amino-1-hydroxyethyl)phosphonate + Oxygen <=> Glycine + Orthophosphate (R10722, EC 1.13.11.78)
  L-Isoleucine + 2-Oxoglutarate + Oxygen <=> (4S)-4-Hydroxy-L-isoleucine + Succinate + CO2 (R10723, EC 1.14.11.45)
  2-Aminoethylphosphonate + 2-Oxoglutarate + Oxygen <=> (2-Amino-1-hydroxyethyl)phosphonate + Succinate + CO2 (R10724, EC 1.14.11.46)
  5-Methyl-1-naphthoate + NADPH + H+ + Oxygen <=> 3-Hydroxy-5-methyl-1-naphthoate + NADP+ + H2O (R10725, EC 1.14.13.189)
  Phylloquinone + [Reduced NADPH---hemoprotein reductase] + Oxygen <=> omega-Hydroxyphylloquinone + [Oxidized NADPH---hemoprotein reductase] + H2O (R10728, EC 1.14.14.78, 1.14.13.194)
  L-Phenylalanine + Tetrahydrobiopterin + Oxygen <=> 3-Hydroxy-L-phenylalanine + 4a-Hydroxytetrahydrobiopterin (R10729, EC 1.14.16.7)
  (S)-3-Chloro-beta-tyrosyl-[pcp] + FADH2 + Oxygen <=> (S)-3-Chloro-4,5-dihydroxy-beta-phenylalanyl-[pcp] + FAD + H2O (R10731, EC 1.14.14.15)
  OA-6129 A + 2-Oxoglutarate + Oxygen <=> OA-6129 B2 + Succinate + CO2 (R10735, EC 1.14.20.-)
  2,3-Dihydrothienamycin + 2-Oxoglutarate + Oxygen <=> Thienamycin + Succinate + CO2 + H2O (R10740, EC 1.14.20.-)
  Epithienamycin F + 2-Oxoglutarate + Oxygen <=> Epithienamycin E + Succinate + CO2 + H2O (R10741, EC 1.14.20.-)
  Epithienamycin E + 2-Oxoglutarate + Oxygen <=> MM 4550 + Succinate + CO2 (R10742, EC 1.14.20.-)
  L-Ornithine + NADPH + H+ + Oxygen <=> N5-Hydroxy-L-ornithine + NADP+ + H2O (R10789, EC 1.14.13.195, 1.14.13.196)
  L-Ornithine + NADH + H+ + Oxygen <=> N5-Hydroxy-L-ornithine + NAD+ + H2O (R10790, EC 1.14.13.196)
  Dihydromonacolin L acid + Oxygen + [Reduced NADPH---hemoprotein reductase] <=> 3alpha-Hydroxy-3,5-dihydromonacolin L acid + [Oxidized NADPH---hemoprotein reductase] + H2O (R10791, EC 1.14.14.124, 1.14.13.197)
  Dihydromonacolin L acid + Oxygen + [Reduced NADPH---hemoprotein reductase] <=> Monacolin L acid + [Oxidized NADPH---hemoprotein reductase] + 2 H2O (R10793, EC 1.14.14.124, 1.14.13.197)
  Monacolin L acid + Oxygen + [Reduced NADPH---hemoprotein reductase] <=> Monacolin J acid + [Oxidized NADPH---hemoprotein reductase] + H2O (R10794, EC 1.14.14.125, 1.14.13.198)
  (4Z,7Z,10Z,13Z,16Z,19Z)-Docosahexaenoic acid + [Reduced NADPH---hemoprotein reductase] + Oxygen <=> 22-Hydroxydocosahexaenoate + [Oxidized NADPH---hemoprotein reductase] + H2O (R10795, EC 1.14.14.79, 1.14.13.199)
  2-Hydroxy-5-methyl-1-naphthoate + 2 Reduced ferredoxin + 2 H+ + Oxygen <=> 2,7-Dihydroxy-5-methyl-1-naphthoate + 2 Oxidized ferredoxin + H2O (R10796, EC 1.14.15.31)
  Zeaxanthin + Oxygen <=> beta-Citraurin + (3S)-3-Hydroxycyclocitral (R10843, EC 1.13.11.84)
  beta-Citraurin + Oxygen <=> Crocetin dialdehyde + (3S)-3-Hydroxycyclocitral (R10844, EC 1.13.11.84)
  5-Hydroxymethyl-2-furaldehyde + Oxygen <=> Furan-2,5-dicarbaldehyde + Hydrogen peroxide (R10853, EC 1.1.3.47)
  5-(Dihydroxymethyl)furan-2-carbaldehyde + Oxygen <=> 5-Formyl-2-furoate + Hydrogen peroxide (R10855, EC 1.1.3.47)
  5-(Dihydroxymethyl)furan-2-carboxylate + Oxygen <=> 2,5-Furandicarboxylate + Hydrogen peroxide (R10857, EC 1.1.3.47)
  5-Hydroxymethyl-2-furaldehyde + 3 Oxygen + 2 H2O <=> 2,5-Furandicarboxylate + 3 Hydrogen peroxide (R10858, EC 1.1.3.47)
  Mycinamicin VIII + NADPH + Oxygen + H+ <=> Mycinamicin VII + NADP+ + H2O (R10875, EC 1.14.13.-)
  Mycinamicin IV + NADPH + Oxygen + H+ <=> Mycinamicin V + NADP+ + H2O (R10877, EC 1.14.13.-)
  Mycinamicin V + NADPH + Oxygen + H+ <=> Mycinamicin II + NADP+ + H2O (R10878, EC 1.14.13.-)
  Mycinamicin IV + NADPH + Oxygen + H+ <=> Mycinamicin I + NADP+ + H2O (R10879, EC 1.14.13.-)
  Nocardicin C + 4 Reduced ferredoxin + 4 H+ + 2 Oxygen <=> Nocardicin A + 4 Oxidized ferredoxin + 3 H2O (R10882, EC 1.14.15.43, 1.14.13.-)
  Nitroxyl + 2 Ferrocytochrome c + Oxygen + H+ <=> Nitrite + 2 Ferricytochrome c + H2O (R10914, EC 1.7.3.6)
  Xanthine + 2-Oxoglutarate + Oxygen <=> Urate + Succinate + CO2 (R10920, EC 1.14.11.48)
  beta-Amyrin + Oxygen + [Reduced NADPH---hemoprotein reductase] <=> Erythrodiol + [Oxidized NADPH---hemoprotein reductase] + H2O (R10921, EC 1.14.14.126, 1.14.13.201)
  Erythrodiol + Oxygen + [Reduced NADPH---hemoprotein reductase] <=> Oleanolic aldehyde + [Oxidized NADPH---hemoprotein reductase] + 2 H2O (R10922, EC 1.14.14.126, 1.14.13.201)
  Oleanolic aldehyde + Oxygen + [Reduced NADPH---hemoprotein reductase] <=> Oleanolic acid + [Oxidized NADPH---hemoprotein reductase] + H2O (R10923, EC 1.14.14.126, 1.14.13.201)
  beta-Amyrin + 3 Oxygen + 3 [Reduced NADPH---hemoprotein reductase] <=> Oleanolic acid + 3 [Oxidized NADPH---hemoprotein reductase] + 4 H2O (R10924, EC 1.14.14.126, 1.14.13.201)
  Farnesoic acid + [Reduced NADPH---hemoprotein reductase] + Oxygen <=> Juvenile hormone III acid + [Oxidized NADPH---hemoprotein reductase] + H2O (R10925, EC 1.14.14.128, 1.14.13.203)
  Eicosanoyl-CoA + Ferrocytochrome b5 + Oxygen + 2 H+ <=> (Z)-Icos-5-enoyl-CoA + Ferricytochrome b5 + 2 H2O (R10926, EC 1.14.19.10)
  Tetracenomycin B2 + 2 Oxygen + H2O + 2 NADPH + 2 H+ <=> 8-Demethyltetracenomycin C + 2 NADP+ + 2 H2O (R10954, EC 1.14.13.200)
  Oleoyl-CoA + [Reduced NADPH---hemoprotein reductase] + Oxygen <=> 18-Hydroxyoleoyl-CoA + [Oxidized NADPH---hemoprotein reductase] + H2O (R10999, EC 1.14.14.129, 1.14.13.204)
  Linoleoyl-CoA + [Reduced NADPH---hemoprotein reductase] + Oxygen <=> 18-Hydroxylinoleoyl-CoA + [Oxidized NADPH---hemoprotein reductase] + H2O (R11000, EC 1.14.14.129, 1.14.13.204)
  Phytoceramide + 2 Ferrocytochrome b5 + Oxygen + 2 H+ <=> (2'R)-2'-Hydroxyphytoceramide + 2 Ferricytochrome b5 + H2O (R11001, EC 1.14.18.6)
  1-Acyl-2-oleoyl-sn-glycero-3-phosphocholine + 2 Ferrocytochrome b5 + Oxygen + 2 H+ <=> 1-Acyl-2-[(12R)-12-hydroxyoleoyl]-sn-glycero-3-phosphocholine + 2 Ferricytochrome b5 + H2O (R11002, EC 1.14.18.4)
  Dihydroceramide + 2 Ferrocytochrome b5 + Oxygen + 2 H+ <=> (2'R)-2'-Hydroxydihydroceramide + 2 Ferricytochrome b5 + H2O (R11003, EC 1.14.18.7)
  (11Z)-Hexadec-11-enoyl-CoA + Reduced acceptor + Oxygen <=> (10E,12Z)-Hexadeca-10,12-dienoyl-CoA + Acceptor + 2 H2O (R11004, EC 1.14.19.15)
  N-Acylsphingosine + 2 Ferrocytochrome b5 + Oxygen + 2 H+ <=> (4E,8E)-Sphinga-4,8-dienine ceramide + 2 Ferricytochrome b5 + 2 H2O (R11005, EC 1.14.19.18)
  (4E,8E)-Sphinga-4,8-dienine ceramide + 2 Ferrocytochrome b5 + Oxygen + 2 H+ <=> (4E,8E,10E)-Sphinga-4,8,10-trienine ceramide + 2 Ferricytochrome b5 + 2 H2O (R11006, EC 1.14.19.19)
  Cholesterol + Oxygen + NADH + H+ <=> 7-Dehydrocholesterol + NAD+ + 2 H2O (R11007, EC 1.14.19.21)
  Cholesterol + Oxygen + NADPH + H+ <=> 7-Dehydrocholesterol + NADP+ + 2 H2O (R11008, EC 1.14.19.21)
  Phytoceramide + 2 Ferrocytochrome b5 + Oxygen + 2 H+ <=> (4R,8E)-4-Hydroxysphing-8-enine ceramide + 2 Ferricytochrome b5 + 2 H2O (R11009, EC 1.14.19.29)
  Phytoceramide + 2 Ferrocytochrome b5 + Oxygen + 2 H+ <=> (4R,8Z)-4-Hydroxysphing-8-enine ceramide + 2 Ferricytochrome b5 + 2 H2O (R11010, EC 1.14.19.29)
  Palmitoyl-CoA + 2 Ferrocytochrome b5 + Oxygen + 2 H+ <=> (14E)-Hexadec-14-enoyl-CoA + 2 Ferricytochrome b5 + 2 H2O (R11011, EC 1.14.19.32)
  Palmitoyl-CoA + 2 Ferrocytochrome b5 + Oxygen + 2 H+ <=> (14Z)-Hexadec-14-enoyl-CoA + 2 Ferricytochrome b5 + 2 H2O (R11012, EC 1.14.19.32)
  Hercynine + gamma-L-Glutamyl-L-cysteine + Oxygen <=> gamma-L-Glutamyl-S-(hercyn-2-yl)-L-cysteine S-oxide + H2O (R11013, EC 1.14.99.50)
  Hercynine + L-Cysteine + Oxygen <=> S-(Hercyn-2-yl)-L-cysteine S-oxide + H2O (R11014, EC 1.21.3.10)
  L-Histidine + L-Cysteine + Oxygen <=> S-(L-Histidin-5-yl)-L-cysteine S-oxide + H2O (R11015, EC 1.14.99.52)
  5-Methylcytosine in DNA + 2-Oxoglutarate + Oxygen <=> 5-Hydroxymethylcytosine in DNA + Succinate + CO2 (R11030, EC 1.14.11.80, 1.14.11.-)
  7,8-Dihydroneopterin + Oxygen <=> 7,8-Dihydroxanthopterin + Formate + Glycolaldehyde (R11037, EC 1.13.11.81)
  Oleoyl-CoA + 2 Ferrocytochrome b5 + Oxygen + 2 H+ <=> Linoleoyl-CoA + 2 Ferricytochrome b5 + 2 H2O (R11043, EC 1.14.19.6)
  Palmitoleoyl-CoA + 2 Ferrocytochrome b5 + Oxygen + 2 H+ <=> (9Z,12Z)-Hexadeca-9,12-dienoyl-CoA + 2 Ferricytochrome b5 + 2 H2O (R11044, EC 1.14.19.6)
  (S)-6-Hydroxynicotine + Oxygen <=> 5-(N-Methyl-4,5-dihydro-1H-pyrrol-2-yl)pyridin-2-ol + Hydrogen peroxide (R11048, EC 1.5.3.5)
  (R)-6-Hydroxynicotine + Oxygen <=> 5-(N-Methyl-4,5-dihydro-1H-pyrrol-2-yl)pyridin-2-ol + Hydrogen peroxide (R11050, EC 1.5.3.6)
  all-trans-8'-Apo-beta-carotenal + Oxygen <=> 13-Apo-beta-carotenone + 2,6-Dimethyldeca-2,4,6,8-tetraenedial (R11052, EC 1.13.11.82)
  UMP + 2-Oxoglutarate + Oxygen <=> 5'-Dehydrouridine + Succinate + CO2 + Orthophosphate (R11053, EC 1.14.11.49)
  Dodecanoic acid + [Reduced NADPH---hemoprotein reductase] + Oxygen <=> 7-Hydroxydodecanoate + [Oxidized NADPH---hemoprotein reductase] + H2O (R11054, EC 1.14.14.130, 1.14.13.206)
  Myrcene + [Reduced NADPH---hemoprotein reductase] + Oxygen <=> (R)-Ipsdienol + [Oxidized NADPH---hemoprotein reductase] + H2O (R11055, EC 1.14.14.31)
  2-Hydroxybenzoyl-CoA + NADH + H+ + Oxygen <=> Gentisyl-CoA + NAD+ + H2O (R11056, EC 1.14.13.209)
  (11Z,14Z)-Icosadienoyl-CoA + Reduced acceptor + Oxygen <=> (5Z,11Z,14Z)-Icosa-5,11,14-trienoyl-CoA + Acceptor + 2 H2O (R11057, EC 1.14.19.37)
  (11Z,14Z,17Z)-Icosatrienoyl-CoA + Reduced acceptor + Oxygen <=> (5Z,11Z,14Z,17Z)-Icosa-5,11,14,17-tetraenoyl-CoA + Acceptor + 2 H2O (R11058, EC 1.14.19.37)
  8,11,14-Eicosatrienoyl-CoA + 2 Ferrocytochrome b5 + Oxygen + 2 H+ <=> Arachidonyl-CoA + 2 Ferricytochrome b5 + 2 H2O (R11059, EC 1.14.19.44)
  (8Z,11Z,14Z,17Z)-Icosatetraenoyl-CoA + 2 Ferrocytochrome b5 + Oxygen + 2 H+ <=> (5Z,8Z,11Z,14Z,17Z)-Icosapentaenoyl-CoA + 2 Ferricytochrome b5 + 2 H2O (R11060, EC 1.14.19.44)
  24-epi-Campesterol + NADPH + H+ + Oxygen <=> Brassicasterol + NADP+ + 2 H2O (R11097, EC 1.14.19.41)
  7-Chloro-L-tryptophan + Oxygen <=> Monodechloroaminopyrrolnitrin + CO2 + 2 H2O (R11105)
  Monodechloroaminopyrrolnitrin + FADH2 + Cl- + Oxygen + H+ <=> Aminopyrrolnitrin + FAD + 2 H2O (R11106, EC 1.14.19.-)
  Aminopyrrolnitrin + 2 NADPH + 2 Oxygen + 2 H+ <=> Pyrrolnitrin + 2 NADP+ + 2 H2O (R11107, EC 1.14.13.-)
  Hexadecanoyl-[acp] + 2 Reduced ferredoxin + Oxygen + 2 H+ <=> (4Z)-Hexadec-4-enoyl-[acyl-carrier protein] + 2 Oxidized ferredoxin + 2 H2O (R11108, EC 1.14.19.11)
  Hexadecanoyl-[acp] + 2 Reduced ferredoxin + Oxygen + 2 H+ <=> (6Z)-Hexadec-6-enoyl-[acyl-carrier protein] + 2 Oxidized ferredoxin + 2 H2O (R11109, EC 1.14.19.26)
  (9Z,12Z,15Z,18Z,21Z)-Tetracosapentaenoyl-CoA + 2 Ferrocytochrome b5 + Oxygen + 2 H+ <=> (6Z,9Z,12Z,15Z,18Z,21Z)-Tetracosahexaenoyl-CoA + 2 Ferricytochrome b5 + 2 H2O (R11110, EC 1.14.19.3)
  (9Z,12Z,15Z,18Z)-Tetracosatetraenoyl-CoA + 2 Ferrocytochrome b5 + Oxygen + 2 H+ <=> (6Z,9Z,12Z,15Z,18Z)-Tetracosapentaenoyl-CoA + 2 Ferricytochrome b5 + 2 H2O (R11111, EC 1.14.19.3)
  L-Tryptophan + Oxygen <=> IPA imine + Hydrogen peroxide (R11119, EC 1.4.3.-)
  Chromopyrrolate + 2 Oxygen + 2 NADH + 3 H+ <=> K-252c + 2 CO2 + 3 H2O + 2 NAD+ (R11121, EC 1.13.12.-)
  Protodeoxyviolaceinic acid + Oxygen + NADPH + H+ <=> Deoxyviolaceinic acid + NADP+ + H2O (R11132, EC 1.14.13.224)
  Deoxyviolaceinic acid + Oxygen <=> Deoxyviolacein + CO2 + H2O (R11133)
  Protodeoxyviolaceinic acid + NADPH + Oxygen + H+ <=> Protoviolaceinic acid + NADP+ + H2O (R11134, EC 1.14.13.217)
  Protoviolaceinic acid + Oxygen + NADPH + H+ <=> Violaceinic acid + NADP+ + H2O (R11135, EC 1.14.13.224)
  Violaceinic acid + Oxygen <=> Violacein + CO2 + H2O (R11136)
  3alpha,7alpha,12alpha-Trihydroxy-5beta-cholestane + 6 Reduced adrenal ferredoxin + 6 H+ + 3 Oxygen <=> 3alpha,7alpha,12alpha-Trihydroxy-5beta-cholestanoate + 6 Oxidized adrenal ferredoxin + 4 H2O (R11142, EC 1.14.15.15)
  4-Methyl-5-nitrocatechol + NADH + Oxygen + H+ <=> 2-Hydroxy-5-methylquinone + NAD+ + Nitrite + H2O (R11150, EC 1.14.13.210)
  Rifampicin + NADH + Oxygen + H+ <=> 2-Hydroxy-2,27-secorifampicin + NAD+ + H2O (R11151, EC 1.14.13.211)
  Rifampicin + NADPH + Oxygen + H+ <=> 2-Hydroxy-2,27-secorifampicin + NADP+ + H2O (R11152, EC 1.14.13.211)
  1,3,7-Trimethyluric acid + NADH + H+ + Oxygen <=> 1,3,7-Trimethyl-5-hydroxyisourate + NAD+ + H2O (R11153, EC 1.14.13.212)
  Protoasukamycin + NADH + H+ + Oxygen <=> 4-Hydroxyprotoasukamycin + NAD+ + H2O (R11155, EC 1.14.13.215)
  Asperlicin C + NADH + H+ + Oxygen <=> Asperlicin E + NAD+ + H2O (R11156, EC 1.14.13.216)
  Asperlicin C + NADPH + H+ + Oxygen <=> Asperlicin E + NADP+ + H2O (R11157, EC 1.14.13.216)
  Protodeoxyviolaceinic acid + NADH + H+ + Oxygen <=> Protoviolaceinic acid + NAD+ + H2O (R11158, EC 1.14.13.217)
  Dibenzothiophene + Reduced FMN + Oxygen <=> Dibenzothiophene-5-oxide + FMN + H2O (R11161, EC 1.14.14.21)
  Dibenzothiophene-5-oxide + Reduced FMN + Oxygen <=> Dibenzothiophene-5,5-dioxide + FMN + H2O (R11162, EC 1.14.14.21)
  Dibenzothiophene + 2 Reduced FMN + 2 Oxygen <=> Dibenzothiophene-5,5-dioxide + 2 FMN + 2 H2O (R11163, EC 1.14.14.21)
  Dibenzothiophene-5,5-dioxide + Reduced FMN + Oxygen + NADH <=> 2'-Hydroxybiphenyl-2-sulfinate + FMN + H2O + NAD+ + H+ (R11164, EC 1.14.14.22)
  4-Hydroxyisophthalate + Oxygen + NADH + H+ <=> 3,4-Dihydroxybenzoate + H2O + NAD+ + CO2 (R11197, EC 1.14.13.-)
  4-Hydroxyisophthalate + Oxygen + NADPH + H+ <=> 3,4-Dihydroxybenzoate + H2O + NADP+ + CO2 (R11198, EC 1.14.13.-)
  Dihydroanhydropodorhizol + 2-Oxoglutarate + Oxygen <=> Deoxypodophyllotoxin + Succinate + CO2 + H2O (R11210, EC 1.14.20.8)
  Bursehernin + [Reduced NADPH---hemoprotein reductase] + Oxygen <=> (-)-5'-Demethylyatein + [Oxidized NADPH---hemoprotein reductase] + H2O (R11211, EC 1.14.14.131, 1.14.13.213)
  4'-Demethyldeoxypodophyllotoxin + [Reduced NADPH---hemoprotein reductase] + Oxygen <=> 4'-Demethylepipodophyllotoxin + [Oxidized NADPH---hemoprotein reductase] + H2O (R11212, EC 1.14.14.132)
  Matairesinol + [Reduced NADPH---hemoprotein reductase] + Oxygen <=> Pluviatolide + [Oxidized NADPH---hemoprotein reductase] + 2 H2O (R11222, EC 1.14.19.72)
  Pheophorbide a + 2 Reduced ferredoxin + 2 H+ + Oxygen <=> Epoxypheophorbide a + 2 Oxidized ferredoxin + H2O (R11227, EC 1.14.15.17)
  Kanamycin X + Oxygen <=> 6'-Oxokanamycin X + Hydrogen peroxide (R11267, EC 1.1.3.-)
  Kanamycin C + Oxygen <=> 6'-Oxokanamycin C + Hydrogen peroxide (R11268, EC 1.1.3.-)
  Lividamine + Oxygen <=> 6'-Oxolividamine + Hydrogen peroxide (R11273, EC 1.1.3.-)
  6'''-Deamino-6'''-hydroxyparomomycin II + Oxygen <=> 6'''-Deamino-6'''-oxoparomomycin II + Hydrogen peroxide (R11284, EC 1.1.3.-)
  Secalciferol + 2 Reduced adrenal ferredoxin + 2 H+ + Oxygen <=> Calcitetrol + Oxidized adrenal ferredoxin + H2O (R11324, EC 1.14.15.18)
  2 Ubiquinol + Oxygen + 4 H+ <=> 2 Ubiquinone + 2 H2O + 4 H+ (R11325, EC 7.1.1.7)
  2 Ubiquinol + Oxygen + 8 H+ <=> 2 Ubiquinone + 2 H2O + 8 H+ (R11335, EC 7.1.1.3)
  Validamycin A + 2-Oxoglutarate + Oxygen <=> Validamycin B + Succinate + CO2 (R11340, EC 1.14.11.52)
  DNA 6-methylaminopurine + 2-Oxoglutarate + Oxygen <=> DNA adenine + Formaldehyde + Succinate + CO2 (R11345, EC 1.14.11.51)
  5-Methylphenazine-1-carboxylate + NADH + Oxygen <=> Pyocyanine + NAD+ + CO2 + H2O (R11346, EC 1.14.13.218)
  Resorcinol + NADH + H+ + Oxygen <=> Benzene-1,2,4-triol + NAD+ + H2O (R11347, EC 1.14.13.220)
  Resorcinol + FADH2 + Oxygen <=> Benzene-1,2,4-triol + FAD + H2O (R11348, EC 1.14.14.27)
  Testosterone + Reduced ferredoxin + Oxygen + H+ <=> 1alpha-Hydroxytestosterone + H2O + Oxidized ferredoxin (R11349, EC 1.14.15.19)
  Glyoxal + H2O + Oxygen <=> Glyoxylate + Hydrogen peroxide (R11351, EC 1.2.3.15)
  Methylglyoxal + H2O + Oxygen <=> Pyruvate + Hydrogen peroxide (R11352, EC 1.2.3.15)
  RCH2NHR' + H2O + Oxygen <=> Aldehyde + R'NH2 + Hydrogen peroxide (R11354, EC 1.4.3.4)
  (25S)-26-Hydroxycholest-4-en-3-one + 2 Reduced ferredoxin + 2 H+ + Oxygen <=> (25S)-26-Oxocholest-4-en-3-one + 2 Oxidized ferredoxin + 2 H2O (R11355, EC 1.14.15.29)
  (25S)-26-Oxocholest-4-en-3-one + 2 Reduced ferredoxin + 2 H+ + Oxygen <=> Delta4-Dafachronic acid + 2 Oxidized ferredoxin + H2O (R11356, EC 1.14.15.29)
  Cholest-4-en-3-one + 6 Reduced ferredoxin + 6 H+ + 3 Oxygen <=> Delta4-Dafachronic acid + 6 Oxidized ferredoxin + 4 H2O (R11357, EC 1.14.15.29)
  Cholest-4-en-3-one + 2 Reduced [2Fe-2S] ferredoxin + Oxygen <=> (25R)-26-Hydroxycholest-4-en-3-one + 2 Oxidized [2Fe-2S] ferredoxin + H2O (R11358, EC 1.14.15.28)
  (25R)-26-Hydroxycholest-4-en-3-one + 2 Reduced [2Fe-2S] ferredoxin + Oxygen <=> (25R)-26-Oxocholest-4-en-3-one + 2 Oxidized [2Fe-2S] ferredoxin + 2 H2O (R11359, EC 1.14.15.28)
  (25R)-26-Oxocholest-4-en-3-one + 2 Reduced [2Fe-2S] ferredoxin + Oxygen <=> (25R)-3-Oxocholest-4-en-26-oate + 2 Oxidized [2Fe-2S] ferredoxin + H2O (R11360, EC 1.14.15.28)
  Cholest-4-en-3-one + 6 Reduced [2Fe-2S] ferredoxin + 3 Oxygen <=> (25R)-3-Oxocholest-4-en-26-oate + 6 Oxidized [2Fe-2S] ferredoxin + 4 H2O (R11361, EC 1.14.15.28)
  (S)-beta-Tyrosyl-[pcp] + FADH2 + Cl- + Oxygen + H+ <=> (S)-3-Chloro-beta-tyrosyl-[pcp] + FAD + 2 H2O (R11368, EC 1.14.19.-)
  Protoviolaceinic acid + Oxygen + NADH + H+ <=> Violaceinic acid + NAD+ + H2O (R11373, EC 1.14.13.224)
  Protodeoxyviolaceinic acid + Oxygen + NADH + H+ <=> Deoxyviolaceinic acid + NAD+ + H2O (R11374, EC 1.14.13.224)
  Mandelonitrile + Oxygen <=> Benzoyl cyanide + Hydrogen peroxide (R11380, EC 1.1.3.49)
  (2E,6E)-Farnesol + Oxygen <=> 2-trans,6-trans-Farnesal + Hydrogen peroxide (R11381, EC 1.1.3.-)
  Aurachin C + NADH + H+ + Oxygen <=> 4-Hydroxy-2-methyl-3-oxo-4-[(2E,6E)-farnesyl]-3,4-dihydroquinoline 1-oxide + NAD+ + H2O (R11382, EC 1.14.13.222)
  Aurachin C + NADPH + H+ + Oxygen <=> 4-Hydroxy-2-methyl-3-oxo-4-[(2E,6E)-farnesyl]-3,4-dihydroquinoline 1-oxide + NADP+ + H2O (R11383, EC 1.14.13.222)
  Aurachin C + NADH + H+ + Oxygen <=> Aurachin C epoxide + NAD+ + H2O (R11384, EC 1.14.13.222)
  Aurachin C + NADPH + H+ + Oxygen <=> Aurachin C epoxide + NADP+ + H2O (R11385, EC 1.14.13.222)
  3,6,8-Trihydroxy-2-naphthoate + Reduced acceptor + Oxygen <=> 3,6,7,8-Tetrahydroxy-2-naphthoate + Acceptor + H2O (R11387, EC 1.14.-.-)
  (R)-2-Aza-beta-tyrosyl-[pcp] + FADH2 + Cl- + Oxygen + H+ <=> (R)-2-Aza-3-chloro-beta-tyrosyl-[pcp] + FAD + 2 H2O (R11393, EC 1.14.19.-)
  3-Deoxy-D-manno-octulosonate + Oxygen <=> 8-Dehydro-3-deoxy-D-manno-octulosonate + Hydrogen peroxide (R11394, EC 1.1.3.48)
  2-Methylpropanamine + FADH2 + Oxygen <=> N-(2-Methylpropanyl)hydroxylamine + FAD + H2O (R11403, EC 1.14.14.30)
  2-Methylpropanamine + Reduced FMN + Oxygen <=> N-(2-Methylpropanyl)hydroxylamine + FMN + H2O (R11404, EC 1.14.14.30)
  (S)-Scoulerine + [Reduced NADPH---hemoprotein reductase] + Oxygen <=> (S)-Nandinine + [Oxidized NADPH---hemoprotein reductase] + 2 H2O (R11405, EC 1.14.19.73)
  3-Hydroxy-4-methylanthranilyl-[aryl-carrier protein] + NADH + H+ + Oxygen <=> 3,5-Dihydroxy-4-methylanthranilyl-[aryl-carrier protein] + NAD+ + H2O (R11424, EC 1.14.13.223)
  [F-actin]-L-methionine + NADPH + Oxygen + H+ <=> [F-actin]-L-methionine-(R)-S-oxide + NADP+ + H2O (R11425, EC 1.14.13.225)
  (-)-Jasmonic acid + NADPH + H+ + Oxygen <=> trans-12-Hydroxyjasmonic acid + NADP+ + H2O (R11446, EC 1.14.13.228)
  tert-Butyl alcohol + NADPH + H+ + Oxygen <=> 2-Methylpropane-1,2-diol + NADP+ + H2O (R11447, EC 1.14.13.229)
  Butane + NADH + H+ + Oxygen <=> 1-Butanol + NAD+ + H2O (R11448, EC 1.14.13.230)
  Tetracycline + NADPH + H+ + Oxygen <=> 11a-Hydroxytetracycline + NADP+ + H2O (R11449, EC 1.14.13.231)
  EDTA + Reduced FMN + Oxygen <=> Ethylenediaminetriacetic acid + Glyoxylate + FMN + H2O (R11454, EC 1.14.14.33)
  Ethylenediaminetriacetic acid + Reduced FMN + Oxygen <=> Ethylenediamine-N,N'-diacetic acid + Glyoxylate + FMN + H2O (R11455, EC 1.14.14.33)
  EDTA + 2 Reduced FMN + 2 Oxygen <=> Ethylenediamine-N,N'-diacetic acid + 2 Glyoxylate + 2 FMN + 2 H2O (R11456, EC 1.14.14.33)
  Dimethyl sulfone + Reduced FMN + Oxygen <=> Methanesulfinic acid + Formaldehyde + FMN + H2O (R11457, EC 1.14.14.35)
  Vitamin D3 + Oxygen + 2 Reduced ferredoxin + 2 H+ <=> Calcidiol + 2 Oxidized ferredoxin + H2O (R11458, EC 1.14.15.22)
  Calcidiol + Oxygen + 2 Reduced ferredoxin + 2 H+ <=> Calcitriol + 2 Oxidized ferredoxin + H2O (R11459, EC 1.14.15.22)
  dTDP-4-amino-4,6-dideoxy-D-glucose + Reduced ferredoxin + Oxygen <=> dTDP-4-hydroxyamino-4,6-dideoxy-alpha-D-glucose + Oxidized ferredoxin + H2O (R11468, EC 1.14.15.-)
  tert-Amyl alcohol + NADPH + H+ + Oxygen <=> Isoprenyl alcohol + NADP+ + 2 H2O (R11477, EC 1.14.19.48)
  Tetracycline + FADH2 + Cl- + Oxygen + H+ <=> Chlortetracycline + FAD + 2 H2O (R11478, EC 1.14.19.49)
  4'-O-Methylnorbelladine + [Reduced NADPH---hemoprotein reductase] + Oxygen <=> (4aS,10bR)-Noroxomaritidine + [Oxidized NADPH---hemoprotein reductase] + 2 H2O (R11482, EC 1.14.19.50)
  4'-O-Methylnorbelladine + [Reduced NADPH---hemoprotein reductase] + Oxygen <=> (4aR,10bS)-Noroxomaritidine + [Oxidized NADPH---hemoprotein reductase] + 2 H2O (R11483, EC 1.14.19.50)
  2 Glyphosate + Oxygen <=> 2 1-Aminomethylphosphonic acid + 2 Glyoxylate (R11486, EC 1.5.3.23)
  (1R,6R)-1,4,5,5a,6,9-Hexahydrophenazine-1,6-dicarboxylate + Oxygen <=> (1R,10aS)-1,4,10,10a-Tetrahydrophenazine-1,6-dicarboxylate + Hydrogen peroxide (R11489, EC 1.10.3.16)
  (1R,10aS)-1,4,10,10a-Tetrahydrophenazine-1,6-dicarboxylate + Oxygen <=> (5aS)-5,5a-Dihydrophenazine-1,6-dicarboxylate + Hydrogen peroxide (R11490, EC 1.10.3.16)
  (1R,10aS)-1,4,10,10a-Tetrahydrophenazine-1-carboxylate + Oxygen <=> (10aS)-10,10a-Dihydrophenazine-1-carboxylate + Hydrogen peroxide (R11491, EC 1.10.3.16)
  (1R)-1,4,5,10-Tetrahydrophenazine-1-carboxylate + Oxygen <=> 5,10-Dihydrophenazine-1-carboxylate + Hydrogen peroxide (R11492, EC 1.10.3.16)
